# Scavenger receptor cysteine-rich type 1 protein M130 (gene CD163, UniProt P85521, BMDBP02596)

Organism: Bos taurus
Type: enzyme
General function: Involved in scavenger receptor activity
Specific function: Involved in clearance and endocytosis of hemoglobin/haptoglobin complexes by macrophages and may thereby protect tissues from free hemoglobin-mediated oxidative damage. May play a role in the uptake and recycling of iron, via endocytosis of hemoglobin/haptoglobin and subsequent breakdown of heme. Binds hemoglobin/haptoglobin complexes in a calcium-dependent and pH-dependent manner. Induces a cascade of intracellular signals that involves tyrosine kinase-dependent calcium mobilization, inositol triphosphate production and secretion of IL6 and CSF1 (By similarity).; FUNCTION: After shedding, the soluble form (sCD163) may play an anti-inflammatory role.

## Associated metabolites
L-Tyrosine